Enzyme: CLB6
Species: Saccharomyces cerevisiae
Database: iPTMnet
Note: the organism is that of the substrates

Substrates (phosphorylation sites) (1):
- SWI6 (transcriptional regulator SWI6): S160 (PhosphoGRID); PMID 14993267, 14998990, 17287358, 17563356, 19795423, 19823750, 8590795
